Curated chemical-gene interactions, Comparative Toxicogenomics Database
Organism: Mus musculus

Interactions in context:
- the compound inhibits the reaction [Lipopolysaccharides results in increased expression of IL1B protein] (PMID 20923188)
- the compound inhibits the reaction [Trinitrobenzenesulfonic Acid results in increased expression of IL1B protein] (PMID 20923188)
- the compound inhibits the reaction [Trinitrobenzenesulfonic Acid results in increased expression of IL6 protein] (PMID 20923188)
- the compound inhibits the reaction [Lipopolysaccharides results in increased degradation of and results in increased phosphorylation of NFKBIA protein] (PMID 20923188)
- the compound inhibits the reaction [Lipopolysaccharides results in increased activity of NOS2 protein] (PMID 21397503)
- the compound inhibits the reaction [Lipopolysaccharides results in increased expression of NOS2 mRNA] (PMID 21397503)
- the compound inhibits the reaction [Lipopolysaccharides results in increased expression of NOS2 protein] (PMID 20923188)
- the compound inhibits the reaction [Lipopolysaccharides results in increased secretion of NOS2 protein] (PMID 21397503)
- the compound inhibits the reaction [Trinitrobenzenesulfonic Acid results in increased expression of NOS2 protein] (PMID 20923188)
- the compound inhibits the reaction [Lipopolysaccharides results in increased expression of PTGS2 protein] (PMID 20923188)
- the compound inhibits the reaction [Trinitrobenzenesulfonic Acid results in increased expression of PTGS2 protein] (PMID 20923188)
- the compound inhibits the reaction [Lipopolysaccharides affects the localization of RELA protein] (PMID 20923188)
- the compound inhibits the reaction [Lipopolysaccharides results in increased expression of TNF protein] (PMID 20923188)
- the compound inhibits the reaction [Trinitrobenzenesulfonic Acid results in increased expression of TNF protein] (PMID 20923188)

Compound: soyasaponin I (MeSH C056684)
